Dizocilpine Maleate
Mus musculus, Comparative Toxicogenomics Database, MeSH D016291

Dizocilpine Maleate results in increased activity of protein:
- Casp3, Casp9 (PMID 19759125)

Dizocilpine Maleate results in decreased phosphorylation of protein:
- Mapk1, Mapk3 (PMID 15086530)

Dizocilpine Maleate results in increased expression of protein:
- Bax (PMID 19759125)

Interactions in context:
- [N(6)-(3-iodobenzyl)-5'-N-methylcarboxamidoadenosine binds to and results in increased activity of ADORA3 protein] which results in decreased susceptibility to Dizocilpine Maleate (PMID 12672554)
- Dizocilpine Maleate inhibits the reaction [phosphinothricin results in increased expression of ARC mRNA] (PMID 30557575)
- Dizocilpine Maleate inhibits the reaction [decabromobiphenyl ether results in decreased expression of BCL2 protein] (PMID 29151189)
- CNR1 protein affects the susceptibility to Dizocilpine Maleate (PMID 17442049)
- Dizocilpine Maleate inhibits the reaction [Formaldehyde results in increased expression of CREB1 mRNA] (PMID 17434604)
- Dizocilpine Maleate inhibits the reaction [Excitatory Amino Acid Agonists results in decreased activity of CXCL2 protein] (PMID 15914698)
- [[2,3,4,5-Tetrahydro-7,8-dihydroxy-1-phenyl-1H-3-benzazepine co-treated with Dizocilpine Maleate] co-treated with [1-hydroxy-3-amino-2-pyrrolidone results in increased activity of DRD1 protein]] results in increased susceptibility to Pilocarpine (PMID 7906944)
- Dizocilpine Maleate inhibits the reaction [Formaldehyde results in increased expression of DRD1 mRNA] (PMID 17434604)
- Dizocilpine Maleate inhibits the reaction [Formaldehyde results in increased expression of DRD2 mRNA] (PMID 17434604)
- Dizocilpine Maleate inhibits the reaction [Zinc results in increased expression of EGR1 protein] (PMID 10428039)
- Dizocilpine Maleate inhibits the reaction [[ENPP2 protein co-treated with Capsaicin] results in increased abundance of lysophosphatidic acid] (PMID 19014389)
- Dizocilpine Maleate inhibits the reaction [Haloperidol results in increased expression of FOS protein] (PMID 15140647)
- Dizocilpine Maleate inhibits the reaction [[Kainic Acid co-treated with dihydroxyethyldithiocarbamate] results in increased expression of FOS protein] (PMID 16686654)
- [Morphine co-treated with Dizocilpine Maleate] inhibits the reaction [Naloxone results in increased expression of FOS protein] (PMID 15196794)
- Dizocilpine Maleate inhibits the reaction [Oxygen deficiency results in decreased expression of GAD1 protein] (PMID 29107683)
- Dizocilpine Maleate inhibits the reaction [Formaldehyde results in increased expression of GRIN2A mRNA] (PMID 17434604)
- Dizocilpine Maleate inhibits the reaction [[Kainic Acid co-treated with dihydroxyethyldithiocarbamate] results in increased expression of HSPA1A protein] (PMID 16686654)
- Dizocilpine Maleate affects the reaction [Ptychodiscus brevis T2 toxin affects the phosphorylation of MAPK1 protein] (PMID 15086530)
- [Dizocilpine Maleate co-treated with 2,3-dioxo-6-nitro-7-sulfamoylbenzo(f)quinoxaline] inhibits the reaction [Dieldrin results in increased phosphorylation of MAPK1 protein] (PMID 21278053)
- Dizocilpine Maleate inhibits the reaction [[Bicuculline co-treated with 4-Aminopyridine] results in increased activity of and results in increased phosphorylation of MAPK1 protein] (PMID 19911010)
- Dizocilpine Maleate inhibits the reaction [Dronabinol results in increased activity of MAPK1 protein] (PMID 11553284)
- Dizocilpine Maleate inhibits the reaction [Dronabinol results in increased phosphorylation of and results in increased activity of MAPK1 protein] (PMID 12657697)
- Dizocilpine Maleate inhibits the reaction [Homocysteine results in increased phosphorylation of MAPK1 protein] (PMID 19850060)
- Dizocilpine Maleate results in decreased phosphorylation of and results in decreased activity of MAPK1 protein (PMID 19911010)
- Dizocilpine Maleate affects the reaction [Ptychodiscus brevis T2 toxin affects the phosphorylation of MAPK3 protein] (PMID 15086530)
- [Dizocilpine Maleate co-treated with 2,3-dioxo-6-nitro-7-sulfamoylbenzo(f)quinoxaline] inhibits the reaction [Dieldrin results in increased phosphorylation of MAPK3 protein] (PMID 21278053)
- Dizocilpine Maleate inhibits the reaction [[Bicuculline co-treated with 4-Aminopyridine] results in increased activity of and results in increased phosphorylation of MAPK3 protein] (PMID 19911010)
- Dizocilpine Maleate inhibits the reaction [Dronabinol results in increased activity of MAPK3 protein] (PMID 11553284)
- Dizocilpine Maleate inhibits the reaction [Dronabinol results in increased phosphorylation of and results in increased activity of MAPK3 protein] (PMID 12657697)
- Dizocilpine Maleate inhibits the reaction [Homocysteine results in increased phosphorylation of MAPK3 protein] (PMID 19850060)
- Dizocilpine Maleate results in decreased phosphorylation of and results in decreased activity of MAPK3 protein (PMID 19911010)
- Dizocilpine Maleate inhibits the reaction [decabromobiphenyl ether results in increased expression of NOS1 protein] (PMID 29151189)
- Dizocilpine Maleate inhibits the reaction [Excitatory Amino Acid Agonists results in decreased expression of OCLN protein] (PMID 26655082)
- Dizocilpine Maleate inhibits the reaction [Morphine promotes the reaction [OPRM1 protein binds to PRKCA protein]] (PMID 18652891)
- Dizocilpine Maleate inhibits the reaction [Morphine promotes the reaction [OPRM1 protein binds to PRKCG protein]] (PMID 18652891)
- Dizocilpine Maleate inhibits the reaction [decabromobiphenyl ether results in increased expression of PDE2A mRNA] (PMID 29151189)
- Dizocilpine Maleate inhibits the reaction [decabromobiphenyl ether results in increased expression of PDE5A mRNA] (PMID 29151189)
- PRODH protein affects the susceptibility to Dizocilpine Maleate (PMID 16234811)
- Dizocilpine Maleate inhibits the reaction [Lipopolysaccharides results in increased expression of PTGS2 protein] (PMID 15987631)
- Dizocilpine Maleate inhibits the reaction [Lipopolysaccharides results in increased secretion of TGFA] (PMID 15987631)

Effects on cell and tissue processes:
- BAX mRNA affects the reaction [Dizocilpine Maleate results in increased apoptotic process], in Cerebral Cortex (PMID 19759125)
- CASP9 affects the reaction [Dizocilpine Maleate results in increased apoptotic process], in Cerebral Cortex (PMID 19759125)
- Diazepam promotes the reaction [Dizocilpine Maleate results in increased apoptotic process], in Cerebellum (PMID 19056468)
- Dizocilpine Maleate results in increased apoptotic process, in Cerebellum (PMID 19056468)
- Dizocilpine Maleate results in increased apoptotic process, in Cerebral Cortex (PMID 19759125)
- Scopolamine inhibits the reaction [Dizocilpine Maleate results in increased apoptotic process], in Cerebellum (PMID 19056468)
- Dizocilpine Maleate inhibits the reaction [Glutamic Acid results in increased behavioral response to chemical pain], in Foot (PMID 31400342)
- Dizocilpine Maleate results in decreased behavioral response to formalin induced pain, in Foot (PMID 34428447)
- Dizocilpine Maleate inhibits the reaction [platycodin D results in decreased behavioral response to pain] (PMID 12357389)
- Dizocilpine Maleate inhibits the reaction [Ptychodiscus brevis T2 toxin results in increased calcium ion import], in Embryo, Mammalian, Neocortex, Neurons, Cells, Cultured (PMID 15086530)
- Dizocilpine Maleate inhibits the reaction [2,2',4,4'-tetrabromodiphenyl ether results in increased cell death], in Cerebellum, Neurons, Cells, Cultured (PMID 26640238)
- Dizocilpine Maleate inhibits the reaction [Chlorpyrifos results in increased cell death], in Neurons, Cell Line, Tumor (PMID 29665406)
- Dizocilpine Maleate inhibits the reaction [2,2',4,4'-tetrabromodiphenyl ether affects cellular calcium ion homeostasis], in Cerebellum, Neurons, Cells, Cultured (PMID 26640238)
- [CTNNB1 protein co-treated with HDAC2 protein co-treated with PTPN1 protein] affects the reaction [Dizocilpine Maleate inhibits the reaction [bisphenol A results in decreased cellular metabolic process]], in Cholinergic Neurons, Cell Line (PMID 37372067)
- Dizocilpine Maleate inhibits the reaction [beta-N-methylamino-L-alanine results in decreased cellular metabolic process], in Embryo, Mammalian, Olfactory Bulb, Neurons, Cells, Cultured (PMID 32435914)
- Dizocilpine Maleate inhibits the reaction [beta-N-methylamino-L-alanine results in decreased cellular metabolic process], in Embryo, Mammalian, Olfactory Bulb, Cells, Cultured (PMID 32435914)
- Dizocilpine Maleate inhibits the reaction [bisphenol A results in decreased cellular metabolic process], in Cholinergic Neurons, Cell Line (PMID 37372067)
- [CTNNB1 protein co-treated with HDAC2 protein co-treated with PTPN1 protein] affects the reaction [Dizocilpine Maleate inhibits the reaction [bisphenol A results in increased cysteine-type peptidase activity]], in Cholinergic Neurons, Cell Line (PMID 37372067)
- Dizocilpine Maleate inhibits the reaction [bisphenol A results in increased cysteine-type peptidase activity], in Cholinergic Neurons, Cell Line (PMID 37372067)
- Dizocilpine Maleate inhibits the reaction [D-Aspartic Acid promotes the reaction [Potassium results in increased glutamate secretion]], in Cerebral Cortex, Synaptosomes (PMID 25771393)
- Dizocilpine Maleate inhibits the reaction [N-Methylaspartate promotes the reaction [Potassium results in increased glutamate secretion]], in Cerebral Cortex, Synaptosomes (PMID 25771393)
- Dizocilpine Maleate inhibits the reaction [2,2',4,4'-tetrabromodiphenyl ether results in increased lipid catabolic process], in Cerebellum, Neurons, Cells, Cultured (PMID 26640238)
- Dizocilpine Maleate inhibits the reaction [Nitric Oxide Donors results in increased monoatomic ion transport], in Cerebellum, Neurons, Cells, Cultured (PMID 9240406)
- Dizocilpine Maleate inhibits the reaction [Peroxynitrous Acid results in increased monoatomic ion transport], in Cerebellum, Neurons, Cells, Cultured (PMID 9240406)
- Dizocilpine Maleate results in increased negative regulation of NMDA glutamate receptor activity, in Cerebral Cortex, Neurons, Cells, Cultured (PMID 29107683)
- Dizocilpine Maleate affects the reaction [D-Aspartic Acid affects neuronal signal transduction], in Corpus Striatum, Neurons (PMID 18842900)
- Dizocilpine Maleate inhibits the reaction [Aspartic Acid results in increased neuronal signal transduction], in Substantia Nigra, Dopaminergic Neurons (PMID 26707656)
- Dizocilpine Maleate inhibits the reaction [D-Aspartic Acid results in increased neuronal signal transduction], in Substantia Nigra, Dopaminergic Neurons (PMID 26707656)
- Dizocilpine Maleate inhibits the reaction [N-Methylaspartate affects neuronal signal transduction], in Corpus Striatum, Neurons (PMID 18842900)
- Dizocilpine Maleate results in decreased neuronal signal transduction, in Cerebellum, Cells, Cultured (PMID 33068620)
- Dizocilpine Maleate inhibits the reaction [beta-N-methylamino-L-alanine results in decreased neuron projection extension], in Embryo, Mammalian, Olfactory Bulb, Neurons, Cells, Cultured (PMID 32435914)
- Dizocilpine Maleate promotes the reaction [Copper Sulfate results in increased positive regulation of cell death], in Neurons, Cell Line, Tumor (PMID 25216733)
- 6-hydroxy-2,5,7,8-tetramethylchroman-2-carboxylic acid promotes the reaction [Dizocilpine Maleate inhibits the reaction [beta-N-methylamino-L-alanine results in increased positive regulation of neuron death]], in Cerebral Cortex, Neurons, Astrocytes, Cells, Cultured (PMID 17098435)
- [6-methyl-2-(phenylethynyl)pyridine co-treated with 6-hydroxy-2,5,7,8-tetramethylchroman-2-carboxylic acid] promotes the reaction [Dizocilpine Maleate inhibits the reaction [beta-N-methylamino-L-alanine results in increased positive regulation of neuron death]], in Cerebral Cortex, Neurons, Astrocytes, Cells, Cultured (PMID 17098435)
- 6-methyl-2-(phenylethynyl)pyridine promotes the reaction [Dizocilpine Maleate inhibits the reaction [beta-N-methylamino-L-alanine results in increased positive regulation of neuron death]], in Cerebral Cortex, Neurons, Astrocytes, Cells, Cultured (PMID 17098435)
- Dizocilpine Maleate inhibits the reaction [beta-N-methylamino-L-alanine results in increased positive regulation of neuron death], in Cerebral Cortex, Neurons, Astrocytes, Cells, Cultured (PMID 17098435)
- Dizocilpine Maleate inhibits the reaction [domoic acid results in increased positive regulation of neuron death], in Mesencephalon, Dopaminergic Neurons, Cells, Cultured (PMID 30017864)
- Dizocilpine Maleate inhibits the reaction [Excitatory Amino Acid Agonists results in increased positive regulation of neuron death], in Cerebral Cortex, Neurons, Cells, Cultured (PMID 19224577)
- Dizocilpine Maleate inhibits the reaction [N-Methylaspartate results in increased positive regulation of neuron death], in Cerebral Cortex, Neurons, Astrocytes, Cells, Cultured (PMID 17098435)
- Dizocilpine Maleate inhibits the reaction [decabromobiphenyl ether results in increased positive regulation of nitric oxide biosynthetic process], in Hippocampus, Neurons, Cell Line (PMID 29151189)
- Cannabidiol inhibits the reaction [Dizocilpine Maleate results in decreased prepulse inhibition], in Ventral Striatum (PMID 34015384)
- Clozapine inhibits the reaction [Dizocilpine Maleate results in decreased prepulse inhibition], in Ventral Striatum (PMID 34015384)
- D-Aspartic Acid affects the reaction [Dizocilpine Maleate affects prepulse inhibition] (PMID 18842900)
- DDO protein affects the reaction [Dizocilpine Maleate affects prepulse inhibition] (PMID 18842900)
- Dizocilpine Maleate affects prepulse inhibition (PMID 18842900)
- Dizocilpine Maleate results in decreased prepulse inhibition, in Ventral Striatum (PMID 34015384)
- Dizocilpine Maleate inhibits the reaction [2,2',4,4'-tetrabromodiphenyl ether results in increased reactive oxygen species biosynthetic process], in Cerebellum, Neurons, Cells, Cultured (PMID 26640238)
- Dizocilpine Maleate promotes the reaction [Hydrogen Sulfide results in decreased regulation of calcium ion transmembrane transport], in Cerebral Cortex, Neurons, Cells, Cultured (PMID 36882182)
- Dizocilpine Maleate results in decreased regulation of calcium ion transmembrane transport, in Cerebral Cortex, Neurons, Cells, Cultured (PMID 36882182)
- Dizocilpine Maleate promotes the reaction [Hydrogen Sulfide results in decreased regulation of cytosolic calcium ion concentration], in Cerebral Cortex, Neurons, Cells, Cultured (PMID 36882182)
- Dizocilpine Maleate results in decreased regulation of cytosolic calcium ion concentration, in Cerebral Cortex, Neurons, Cells, Cultured (PMID 36882182)
- Dizocilpine Maleate affects regulation of mitochondrial membrane potential, in Cerebral Cortex (PMID 19759125)
- Dizocilpine Maleate promotes the reaction [Glutathione affects swimming behavior] (PMID 32707044)
